# Amiodarone Action Pathway (SMP0000665, PW000642)

Organism: Homo sapiens
Category: Metabolite Pathway / Drug Action

## Steps
1. Transport: 3 Sodium [Extracellular Space] + Calcium [Cytosol] => Calcium [Extracellular Space] + 3 Sodium [Cytosol]; transporter: Sodium/calcium exchanger 1 (SLC8A1)
2. Transport: Potassium [Cytosol] => Potassium [Extracellular Space]; transporter: Potassium channel subfamily K member 1 (KCNK1), ATP-sensitive inward rectifier potassium channel (IKATP) (KCNJ8, ABCC8, KCNJ11, ABCC9), Voltage-gated rapid delayed rectifying potassium channel (IKr) (KCNE2, KCNH2, ALG10B), Inward rectifier potassium channel (IK1) (KCNJ2, KCNJ4), Voltage-gated slow delayed rectifying potassium channel (IK5) (KCNQ1, KCNE1), Voltage-gated ultra rapid delayed rectifying potassium channel (DLG1, KCNA5), Voltage-gated rapidly activating transient outward delayed rectifying potassium channel (IKto) (KCNIP2, KCND3), Acetylcholine-activated potassium channel (IKACh) (KCNJ5, KCNJ3)
3. Transport: Sodium [Extracellular Space] + Potassium [Cytosol] => Sodium [Cytosol] + Potassium [Extracellular Space]; transporter: Potassium/sodium hyperpolarization-activated cyclic nucleotide-gated channel 4 (HCN4)
4. Transport: Calcium [Mitochondrion] + 2 Sodium [Cytoplasm] => Calcium [Cytoplasm] + 2 Sodium [Mitochondrion]; transporter: Sodium/calcium exchanger 1 (SLC8A1)
5. Transport: Hydrogen Ion [Cytoplasm] + Sodium [Mitochondrion] => Sodium [Cytoplasm] + Hydrogen Ion [Mitochondrion]; transporter: Sodium/hydrogen exchanger 1 (SLC9A1)
6. Transport: 3 Sodium [Cytosol] + 2 Potassium [Extracellular Space] => 3 Sodium [Extracellular Space] + 2 Potassium [Cytosol]; transporter: Sodium/potassium ATPase (ATP1B2, ATP1A1, ATP1B1, FXYD2, ATP1A4, ATP1A2, ATP1B3, ATP1A3)
7. Transport: Calcium [Cytoplasm] => Calcium [Mitochondrion]; transporter: Calcium uniporter protein, mitochondrial (MCU)
8. Transport: Hydrogen [Mitochondrion] => Hydrogen [Cytoplasm]; transporter: Cytochrome b-c1 complex subunit 10 (UQCR11)
9. Transport: Sodium [Extracellular Space] => Sodium [Cytosol]; transporter: Voltage-gated sodium channel (INa) (SCN5A, SNTB1, SNTB2, SNTA1)
10. Transport: Calcium [sarcoplasmic reticulum] => Calcium [Cytoplasm]; transporter: Ryanodine receptor 2 (RYR2)
11. Transport: Calcium [Cytoplasm] => Calcium [sarcoplasmic reticulum]; transporter: Sarcoplasmic/endoplasmic reticulum calcium ATPase 2 (ATP2A2)
12. Transport: 3 Sodium [Cytoplasm] + 2 Potassium [Extracellular Space] => 2 Potassium [Cytoplasm] + 3 Sodium [Extracellular Space]; transporter: Protein ATP1B4 (ATP1B4)
13. Transport: Potassium [Cytoplasm] => Potassium [Extracellular Space]; transporter: Voltage-gated rapid delayed rectifying potassium channel (IKr) (KCNE2, KCNH2, ALG10B)
14. Transport: Calcium [Extracellular Space] => Calcium [Cytoplasm]; transporter: Voltage-depenent L-type calcium channel (CACNA2D2, CACNB1, CACNA1C)
15. Transport: Calcium [Extracellular Space] => Calcium [Cytoplasm]; transporter: Voltage-gated T-type calcium channel (ICaT) (CACNA1G, CACNA1H)
16. Adenosine triphosphate [Cardiomyocyte, Cytosol] + Water [Cardiomyocyte, Cytosol] + Calcium [Cardiomyocyte, Cytosol] => Adenosine diphosphate [Cardiomyocyte, Cytosol] + Phosphate [Cardiomyocyte, Cytosol] + Calcium [Cardiomyocyte, sarcoplasmic reticulum]; enzyme: Sarcoplasmic/endoplasmic reticulum calcium ATPase 2 (ATP2A2) in sarcoplasmic reticulum; EC 3.6.3.8
17. Transport: Calcium [Extracellular Space] => Calcium [Cytosol]; transporter: Voltage-gated T-type calcium channel (ICaT) (CACNA1G, CACNA1H), Voltage-depenent L-type calcium channel (CACNA2D2, CACNB1, CACNA1C)
18. Transport: Calcium [Cytosol] => Calcium [sarcoplasmic reticulum]; transporter: Ryanodine receptor 2 (RYR2)
19. Troponin + Calcium => Calcium_Troponin; in Cytoplasm

## Regulation
Amiodarone inhibits (-) ATPase Na+/K+ transporting family member beta 4
Amiodarone inhibits (-) Voltage-gated rapid delayed rectifying potassium channel (IKr) (ALG10B, KCNE2, KCNH2)
Amiodarone inhibits (-) Beta-1 adrenergic receptor (ADRB1)
Amiodarone inhibits (-) Voltage-depenent L-type calcium channel (CACNA2D2, CACNA1C, CACNB1)
Calcium activates (+) Ryanodine receptor 2 (RYR2)
Activation (+): cAMP-dependent protein kinase catalytic subunit alpha (PRKACA) [Cytosol]; cAMP-dependent protein kinase type I-alpha regulatory subunit (PRKAR1A) [Cytosol]; G-protein signalling cascade; Beta-1 adrenergic receptor (ADRB1) [Cell Membrane]
Activation (+): cAMP-dependent protein kinase catalytic subunit alpha (PRKACA) [Cytosol]; cAMP-dependent protein kinase catalytic subunit alpha activates Voltage-depenent L-type calcium channel; Voltage-depenent L-type calcium channel (CACNA2D2, CACNA1C, CACNB1) [Cell Membrane]
Activation (+): cAMP-dependent protein kinase catalytic subunit alpha (PRKACA) [Cytosol]; cAMP-dependent protein kinase catalytic subunit alpha activates Ryanodine receptor 2; Ryanodine receptor 2 (RYR2) [sarcoplasmic reticulum]
Activation (+): Calcium [Cytosol]; Calcium activates Ryanodine receptor 2; Ryanodine receptor 2 (RYR2) [sarcoplasmic reticulum]
Activation (+): G-protein signalling cascade; Muscarinic acetylcholine receptor M2 (CHRM2) [Cell Membrane]; Acetylcholine-activated potassium channel (IKACh) (KCNJ5, KCNJ3)
Inhibition (-): Cardiac phospholamban inhibits Sarcoplasmic/endoplasmic reticulum calcium ATPase 2; Sarcoplasmic/endoplasmic reticulum calcium ATPase 2 (ATP2A2); Cardiac phospholamban (PLN) [sarcoplasmic reticulum]
Beta-1 adrenergic receptor (ADRB1) activates (+) Guanine nucleotide-binding protein alpha
Guanine nucleotide-binding protein alpha activates (+) Adenylyl cyclase
Adenylyl cyclase activates (+) cAMP
Amiodarone inhibits (-) Voltage-gated T-type calcium channel (ICaT) (CACNA1H, CACNA1G)
cAMP activates (+) Protein kinase A (PRKAR2B, PRKAR1A, PRKAR1B, PRKACA, PRKACG, PRKAR2A, PRKACB)
[Calcium:Troponin] activates (+) Tropomyosin (TPM1, TPM2)

## Linked pathways
G-protein signalling cascade; Cardiac phospholamban inhibits Sarcoplasmic/endoplasmic reticulum calcium ATPase 2; cAMP-dependent protein kinase catalytic subunit alpha activates Voltage-depenent L-type calcium channel; cAMP-dependent protein kinase catalytic subunit alpha activates Ryanodine receptor 2; Calcium activates Ryanodine receptor 2; Muscle Contraction via Tropomyosin

## Proteins
Ryanodine receptor 2 (RYR2, Q92736); Sodium channel protein type 5 subunit alpha (SCN5A, Q14524); Troponin; Inward rectifier potassium channel 2 (KCNJ2, P63252); Voltage-dependent L-type calcium channel subunit alpha-1C (CACNA1C, Q13936); Potassium voltage-gated channel subfamily H member 2 (KCNH2, Q12809); Calcium uniporter protein, mitochondrial (MCU, Q8NE86); Guanine nucleotide-binding protein G(s) subunit alpha isoforms short (GNAS, P63092); Potassium voltage-gated channel subfamily KQT member 1 (KCNQ1, P51787); Cytochrome b-c1 complex subunit 10 (UQCR11, O14957); Voltage-dependent calcium channel subunit alpha-2/delta-2 (CACNA2D2, Q9NY47); Sodium/hydrogen exchanger 1 (SLC9A1, P19634); Voltage-dependent T-type calcium channel subunit alpha-1G (CACNA1G, O43497); Voltage-dependent T-type calcium channel subunit alpha-1H (CACNA1H, O95180); Voltage-dependent L-type calcium channel subunit beta-1 (CACNB1, Q02641); Beta-1 adrenergic receptor (ADRB1, P08588); cAMP-dependent protein kinase type I-alpha regulatory subunit (PRKAR1A, P10644); Potassium voltage-gated channel subfamily E member 1 (KCNE1, P15382); Kv channel-interacting protein 2 (KCNIP2, Q9NS61); Potassium voltage-gated channel subfamily E member 2 (KCNE2, Q9Y6J6); G protein-activated inward rectifier potassium channel 1 (KCNJ3, P48549); G protein-activated inward rectifier potassium channel 4 (KCNJ5, P48544); Inward rectifier potassium channel 4 (KCNJ4, P48050); Potassium voltage-gated channel subfamily D member 3 (KCND3, Q9UK17); Potassium channel subfamily K member 1 (KCNK1, O00180); Sodium/potassium-transporting ATPase subunit alpha-2 (ATP1A2, P50993); ATP-sensitive inward rectifier potassium channel 8 (KCNJ8, Q15842); Sodium/potassium-transporting ATPase subunit alpha-3 (ATP1A3, P13637); cAMP-dependent protein kinase catalytic subunit beta (PRKACB, P22694); ATP-binding cassette sub-family C member 8 (ABCC8, Q09428); Protein ATP1B4 (ATP1B4, Q9UN42); ATPase, (Na+)/K+ transporting, beta 4 polypeptide (B7ZKV8); Sodium/potassium-transporting ATPase subunit gamma (FXYD2, P54710); Beta-1-syntrophin (SNTB1, Q13884); ATP-binding cassette sub-family C member 9 (ABCC9, O60706); Sodium/potassium-transporting ATPase subunit beta-3 (ATP1B3, P54709); Potassium voltage-gated channel subfamily A member 5 (KCNA5, P22460); Disks large homolog 1 (DLG1, Q12959); Sarcoplasmic/endoplasmic reticulum calcium ATPase 2 (ATP2A2, P16615); Sodium/calcium exchanger 1 (SLC8A1, P32418); Muscarinic acetylcholine receptor M2 (CHRM2, P08172); cAMP-dependent protein kinase catalytic subunit gamma (PRKACG, P22612); cAMP-dependent protein kinase catalytic subunit alpha (PRKACA, P17612); Sodium/potassium-transporting ATPase subunit beta-1 (ATP1B1, P05026); Sodium/potassium-transporting ATPase subunit beta-2 (ATP1B2, P14415); Beta-2-syntrophin (SNTB2, Q13425); Alpha-1-syntrophin (SNTA1, Q13424); cAMP-dependent protein kinase type II-beta regulatory subunit (PRKAR2B, P31323); cAMP-dependent protein kinase type II-alpha regulatory subunit (PRKAR2A, P13861); Sodium/potassium-transporting ATPase subunit alpha-4 (ATP1A4, Q13733); cAMP-dependent protein kinase type I-beta regulatory subunit (PRKAR1B, P31321); Cardiac phospholamban (PLN, P26678); Potassium/sodium hyperpolarization-activated cyclic nucleotide-gated channel 4 (HCN4, Q9Y3Q4); Sodium/potassium-transporting ATPase subunit alpha-1 (ATP1A1, P05023); ATP-sensitive inward rectifier potassium channel 11 (KCNJ11, Q14654); Putative Dol-P-Glc:Glc(2)Man(9)GlcNAc(2)-PP-Dol alpha-1,2-glucosyltransferase (ALG10B, Q5I7T1); Tropomyosin beta chain (TPM2, P07951); Tropomyosin alpha-1 chain (TPM1, P09493); Adenylyl cyclase

## Metabolites
Adenosine diphosphate; Adenosine triphosphate; Amiodarone; Calcium; Hydrogen; Hydrogen Ion; Phosphate; Potassium; Sodium; Water; cAMP

## Summary
Amiodarone, trade name Cordarone and Nexterone, is an antianginal and a class III antiarrhythmic drug prescribed to treat irregular heart rhythms. The drug inhibits Na,K-activated myocardial adenosine triphosphatase, calcium and potassium channels and beta adrenergic receptors causing an increase in ventricular and atrial muscle action duration. This inhibition causes prevents repolarization of the cells causing heart rate to decrease and vascular resistance to decrease. Amiodarone exerts its antiarrhythmic effect by prolonging the duration of myocardial cell-action potentials. Amiodarone is unique to other class III antiarrhythmic drugs due to its effect on beta adrenergic receptors, calcium channels and sodium channels.

## References
PMID 793369, PMID 5485142, PMID 6613843, PMID 14020244, PMID 14026835, PMID 6349912, PMID 29489285, PMID 17286271, PMID 23271651, PMID 28740830, PMID 24733689, PMID 11034315, PMID 11101505, PMID 15368194, PMID 19412172, PMID 8159766, PMID 9600240, PMID 14525949